Nln (MGI:MGI:1923055)
Organism: Mus musculus
Type: Gene Ontology causal activity model

Annotated activities:
- Nln acts causally upstream of or within regulation of gluconeogenesis (occurs in liver) [mutant phenotype: PMID 24719317]
- Nln acts causally upstream of or within regulation of skeletal muscle fiber differentiation (occurs in gastrocnemius muscle) [mutant phenotype: PMID 24719333]
- Nln has peptidase activity [mutant phenotype: PMID 24719317]
- Nln has peptide binding; input Agt [physical interaction: PMID 22039052]
Other statements:
- Nln (located in mitochondrion) [high throughput direct assay: PMID 18614015]
- Nln (located in plasma membrane) [direct assay: PMID 22039052]